Reaction: a C52-alpha-meroacyl-[acp] (MNXM11011) + ATP (MNXM3) + H2O (WATER) = C52-alpha-meroacyl-adenylate (MNXM11195) + diphosphate (MNXM11) + a soluble [acyl-carrier protein] (MNXM740695)
Mass and charge balanced.

The same reaction in each source database:
- MetaCyc: a C52-alpha-meroacyl-[acp] + ATP + H2O => C52-alpha-meroacyl-adenylate + diphosphate + a soluble [acyl-carrier protein]

Names: C52-alpha-meroacyl-[acp] synthetase
EC numbers: 6.2.1
Source identifiers: MetaCyc RXN1G-3993
MetaNetX MNXR123562
